plantazolicin biosynthetic gene cluster from Bacillus pumilus ATCC 7061 (MIBiG BGC0001173)

Organism: Bacillus pumilus ATCC 7061 (NCBI taxon 536229)
Biosynthetic class: ribosomal, RiPP (RiPP type LAP; peptidases BAT_2466)
Locus: ABRX01000001.1, positions 223361-233305. Evidence linking the locus to the compound: Enzymatic assays; Gene expression correlated with compound production
Annotation: completeness complete, quality questionable.

Compounds
plantazolicin: bioactivity: antibacterial; database ids chemspider:28419936

Genes, in cluster order
BAT_2465 (EDW22947.1; 267 aa, - strand): methyltransferase domain family
BAT_2466 (EDW23292.1; 223 aa, - strand): caax amino protease family. predicted role: biosynthetic, additional; domains Abi
BAT_2467 (EDW23125.1; 269 aa, - strand): SagB-type dehydrogenase domain protein. predicted role: biosynthetic; domains PF00881
BAT_2468 (EDW22903.1; 448 aa, - strand): conserved hypothetical protein. predicted role: biosynthetic; domains TIGR03604, YcaO
BAT_2469 (EDW22765.1; 326 aa, - strand): conserved hypothetical protein. predicted role: biosynthetic; domains Plantazolicin_C_RRE
BAT_2470 (EDW22932.1; 232 aa, - strand): conserved hypothetical protein
pznA (BAT_4209, EHD25717.1; 41 aa, + strand): plantazolicin
BAT_2471 (EDW23486.1; 239 aa, - strand): conserved hypothetical protein
BAT_2472 (EDW23538.1; 248 aa, - strand): putative ABC transporter permease
BAT_2473 (EDW22956.1; 297 aa, - strand): Nod factor export ATP-binding protein I (Nodulation ATP-binding protein I). predicted role: transport; EC 3.6.3.-
BAT_2474 (EDW22796.1; 74 aa, - strand): regulatory protein, ArsR
BAT_2475 (EDW23131.1; 197 aa, - strand): membrane protein, putative

References: PMID 21950656, PMID 23878226, PMID 24085393